Target: RPS19
Organism: Homo sapiens
Identifier: P39019
Protein name: Small ribosomal subunit protein eS19

Regulation collected from pathway and interaction resources:
1. PIM1 (Serine/threonine-protein kinase pim-1) activates RPS19 [IntAct, Lit-BM-17, SIGNOR; PMID 16266891]
2. Signalling regulators without a cited paper, each acts on RPS19: CAMK1, PRKACA [PhosphoSite, iPTMnet]
3. Signalling regulators without a cited paper, each activates RPS19: EIF1, EIF1AX, EIF2S2, EIF5, EIF5B, EIF6, RPS6KB1 [Wang]
4. MYC (Myc proto-oncogene protein) induces transcription of RPS19 [DoRothEA-A, HTRI, HTRIdb, RegNetwork, TFactS, TRED, DoRothEA confidence A; PMID 11085504, 12695333, 1280813]
5. Small molecules without a cited paper, each acts on RPS19: 5743, 5755 [CancerDrugsDB]
6. Phosphorylation at Ser59 by CAMK1 [PhosphoSite]; PRKACA [PhosphoSite]
7. Binding partners, no direction known: APP [HINT, InnateDB; PMID 21244100, 21832049]; FGF2 [HPRD, SPIKE; PMID 11716516]; RPL19 [HINT, Wang; PMID 33961781, 35271311]; RPS11 [HINT, Wang; PMID 20951136, 35271311]; RPS13 [HINT, Wang; PMID 20951136, 33961781]; RPS14 [HINT, Wang; PMID 20951136, 33961781]; RPS16 [HINT, IntAct, Wang; PMID 23636399, 25901680, 25957688, 26155016, 27665925, 28723557, 28732596, 29143818, 29875412, 31080011, 31160784, 32268098, 32680882, 32687489, 32744497, 32883864, 32908316, 32995777, 33009412, 33208940, 33289941, 33908345, 33961781, 34516797, 35271311, 35489072, 35732735, 36259929, 36321656, 36951107, 37020024, 37733586, 37802027, 37992713, 38227611, 38287194, 38641729, 30021884]; RPS18 [HINT, Wang; PMID 23636399, 25901680, 25957688, 26155016, 27665925, 28723557, 28732596, 29143818, 29875412, 31080011, 31160784, 32268098, 32680882, 32687489, 32744497, 32883864, 32908316, 32995777, 33009412, 33208940, 33289941, 33908345, 33961781, 35489072, 35732735, 36259929, 36321656, 36951107, 37020024, 37733586, 37802027, 37992713, 38227611, 38287194, 38641729]; RPS19BP1 [HINT, HPRD; PMID 16289379, 34516797]; RPS25 [HINT, Wang; PMID 33208940]; RPS5 [HINT, Wang; PMID 25901680, 28723557, 33961781]; RPS8 [HINT, Wang; PMID 20951136, 33961781]

Intercellular roles and location: ecm, intracellular, ligand regulator, secreted